L-histidine degradation into L-glutamate in Paraburkholderia phymatum (strain DSM 17167 / CIP 108236 / LMG 21445 / STM815) (Burkholderia phymatum)

Class: Amino-acid degradation

Sub-pathway: N-formimidoyl-L-glutamate from L-histidine
Step 3 of 3: Imidazolonepropionase, gene hutI (Bphy_1810), UniProt B2JCJ1, EC 3.5.2.7
  4-imidazolone-5-propanoate + H2O = N-formimidoyl-L-glutamate [RHEA:23660]
  Cofactors: Zn(2+), Fe(3+)
  Location: Cytoplasm
  Function: Catalyzes the hydrolytic cleavage of the carbon-nitrogen bond in imidazolone-5-propanoate to yield N-formimidoyl-L-glutamate. It is the third step in the universal histidine degradation pathway.
  Evidence for the pathway: by sequence model
